Overview of the Notch pathway
Embryonic Signaling Pathways and Rhabdomyosarcoma: Contributions to Cancer Development and Opportunities for Therapeutic Targeting. Brian Belyea, et al. Sarcoma. 2012;2012:406239. PMC3350847, F1

Overview of the Notch pathway. The pathway is active when a Notch ligand, such as Delta or Jagged, binds to a Notch receptor on a neighboring cell. Notch is cleaved and the cytoplasmic portion (ICN) translocates to the nucleus where it binds RBP-J in cooperation with Mastermind (MAML) to activate transcription of target genes.
